Intracellular metabolism of fatty acids regulates insulin secretion

Organism: Homo sapiens
Source: Reactome R-HSA-434313; GO: fatty acid metabolic process (GO:0006631)

Fatty acids augment the glucose triggered secretion of insulin through two mechanisms: activation of FFAR1 (GPR40) and intracellular metabolism of fatty acids. Fatty acids are transported into the cell by CD36 (FAT) (Noushmehr et al. 2005) and metabolized by ligation to coenzyme A (Ansari et al. 2017), transport into mitochondria, and beta oxidation which generates ATP. The ATP increases the intracellular ratio of ATP:ADP and thereby closes potassium channels (K(ATP) channels) at the plasma membrane (reviewed in Acosta-Montano and Garcia-Gonzalez 2018). The enzymes that metabolize fatty acids in beta cells also metabolize fatty acids in other tissues however their combinations and subcellular locations may differ.
PMID: 15677505, 29565831, 28193492

Part of: Free fatty acids regulate insulin secretion

Steps in order:

Step 1: a long-chain fatty acid(out) = a long-chain fatty acid(in)
LCFA(-) [extracellular region] -> LCFA(-) [cytosol]
Enzyme or catalyst: 4xPalmC-CD36 [plasma membrane], long-chain fatty acid transmembrane transporter activity (EC 7.6.2.4)
CD36 (FAT) located in the plasma membrane of pancreatic beta cells transports long chain fatty acids such as palmitate into the cell (Noushmehr et al. 2005).
Where:
  LCFA(-) = long-chain fatty acid anion
  4xPalmC-CD36: with S-palmitoyl-L-cysteine at 3, S-palmitoyl-L-cysteine at 464, S-palmitoyl-L-cysteine at 466, S-palmitoyl-L-cysteine at 7
PMID: 15677505
Followed by: step 2

Step 2: a long-chain fatty acid + ATP + CoA => a long-chain fatty acyl-CoA + AMP + diphosphate
CoA-SH + LCFA(-) + ATP -> AMP + LCFA-CoA + PPi
Location: cytosol
Enzyme or catalyst: ACSL3,4 [mitochondrial outer membrane], palmitoyl-CoA ligase activity
ACSL3 and ACSL4 found on the mitochondria of pancreatic beta cells ligate coenzyme A (Co-A) to fatty acids such as palmitate (Ansari et al. 2017) prior to transport into mitochondria by the carnitine system and beta oxidation in the mitochondrial matrix yielding ATP.
Where:
  CoA-SH = coenzyme A(4-)
  LCFA-CoA = long-chain fatty acyl-CoA(4-)
  ACSL3,4 = any of ACSL3, ACSL4
PMID: 28193492
Leads on, in another pathway, to: CPT1A transfers PALM to CAR (in Carnitine shuttle); CPT1B transfers PALM to CAR (in Carnitine shuttle)

Participating genes (3): ACSL3, ACSL4, CD36